Text mining of the figure suggests these Homo sapiens genes: BRAF, PIK3CA, PIK3CB, PIK3CD, PIK3CG, PIK3R3, PIK3R4, PIK3R5, PIK3R6, PIK3R1, PIK3R2, AKT1, AKT2, AKT3, MTOR, EPHB2, MAPK1, MAPK3

Caption: Molecular Pathogenesis of Thyroid Cancer. RAS/RAF/MEK and PI3K/AKT/mTOR pathways are key signaling pathways in thyroid cancer pathogenesis. Mutations in RAS (RASm) or BRAF result in constitutive activation of the MAPK pathway, causing downstream activation of the MAPK and PI3K pathways which promotes cell growth and tumorigenesis. Effective agents include multikinase inhibitors (cabozantinib, vandetanib, sorafenib and lenvatinib) which inhibit receptor tyrosine kinases (RTK) at the cell surface, selective RET inhibitors (selpercatinib and pralsetinib) which inhibit mutant RET RTK (RETm), BRAF V600E inhibitors (dabrafenib and trametinib) and the mTOR inhibitor everolimus. These small molecule inhibitors are used clinically for treatment of RAIR TC with the goal of arresting uncontrolled proliferation.
Paper: Perspectives on the Treatment of Advanced Thyroid Cancer: Approved Therapies, Resistance Mechanisms, and Future Directions. Ashleigh Porter, et al. Front Oncol. 2020;10:592202. PMC7868523, F1
Pathway figure: Molecular Pathogenesis of Thyroid Cancer
